(R)-pantothenate biosynthesis in Xanthobacter versatilis

Class: Cofactor biosynthesis

Sub-pathway: (R)-pantoate from 3-methyl-2-oxobutanoate
Step 1 of 2: 3-methyl-2-oxobutanoate hydroxymethyltransferase, gene panB (Xaut_1442), UniProt A7IF97, EC 2.1.2.11
  (6R)-5,10-methylene-5,6,7,8-tetrahydrofolate + 3-methyl-2-oxobutanoate + H2O = 2-dehydropantoate + (6S)-5,6,7,8-tetrahydrofolate [RHEA:11824]
  Cofactors: Mg(2+)
  Location: Cytoplasm
  Function: Catalyzes the reversible reaction in which hydroxymethyl group from 5,10-methylenetetrahydrofolate is transferred onto alpha-ketoisovalerate to form ketopantoate.
  Evidence for the pathway: by sequence model

Sub-pathway: beta-alanine from L-aspartate
Step 1 of 1: Aspartate 1-decarboxylase, gene panD (Xaut_2340), UniProt A7IHU0, EC 4.1.1.11
  L-aspartate + H(+) = beta-alanine + CO2 [RHEA:19497]
  Cofactors: pyruvate
  Location: Cytoplasm
  Function: Catalyzes the pyruvoyl-dependent decarboxylation of aspartate to produce beta-alanine.
  Evidence for the pathway: by sequence model
